Organism: Homo sapiens

Regulation collected from pathway and interaction resources:
- AR (Androgen receptor) regulates transcription of [this gene product] [HTRIdb; PMID 20610535]

Intercellular roles and location: intracellular

Target: FAM120C
Identifier: Q9NX05
Protein name: Constitutive coactivator of PPAR-gamma-like protein 2